A human disease entry

[Genes]
  (NEDSG) UFC1 (ubiquitin-fold modifier conjugating enzyme 1)
  (NDHSAL) HECW2 (HECT, C2 and WW domain containing E3 ubiquitin protein ligase 2)
  (NEDAUS) CUL3 (cullin 3)
  (NEDAMSS) IRF2BPL (interferon regulatory factor 2 binding protein like)
  (NEDHMS) UBE4A (ubiquitination factor E4A)
  (NEDSMB) UBE3C (ubiquitin protein ligase E3C)
  (NEDSSCC) HECTD4 (HECT domain E3 ubiquitin protein ligase 4)
  (NEDLBF) UBAP2L (ubiquitin associated protein 2 like)
  (NSDVS1/2) SPOP (speckle type BTB/POZ protein)
  (NEDJED) FBXW11 (F-box and WD repeat domain containing 11)
  (BURHAS) SIAH1 (siah E3 ubiquitin protein ligase 1)
  (NEDFIH) NAE1 (NEDD8 activating enzyme E1 subunit 1)
  (MCAND) OTUD5 (OTU deubiquitinase 5)
  (NEDHS) OTUD7A (OTU deubiquitinase 7A)
  (NEDMHAL) PSMB1 (proteasome 20S subunit beta 1)
  (STISS) PSMD12 (proteasome 26S subunit, non-ATPase 12)
  (BKAH) PSMC1 (proteasome 26S subunit, ATPase 1)
  (CAFDADD) TRAF7 (TNF receptor associated factor 7)
  (NEDBES) FEM1B (fem-1 homolog B)
  (TYMAS) FBXO22 (F-box protein 22)
  (NEDSBH) UBR5 (ubiquitin protein ligase E3 component n-recognin 5)
  (YKNS) PSMC5 (proteasome 26S subunit, ATPase 5)
  (EBNDS) PSMC3 (proteasome 26S subunit, ATPase 3)
  (LAGNS) WSB2 (WD repeat and SOCS box containing 2)

[Pathways]
  Ubiquitin mediated proteolysis (hsa04120)
  Proteasome (hsa03050)

This disease is Neurodevelopmental disorder with defects of ubiquitin-proteasome system.
KEGG disease H02715
Category: Congenital malformation

The ubiquitin-proteasome system (UPS) is the major proteolytic system that controls protein degradation and it regulates many cellular processes, such as cell division, gene expression and signal transduction. Many neurodevelopmental disorders caused by mutations in genes encoding components of the UPS have been reported.

[Subgroups]
  NED with spasticity and poor growth (NEDSG)
  NED with hypotonia, seizures, and absent language (NDHSAL)
  NED with or without autism or seizures (NEDAUS)
  NED with regression, abnormal movements, loss of speech, and seizures (NEDAMSS)
  NED with hypotonia and gross motor and speech delay (NEDHMS)
  NED with absent speech and movement and behavioral abnormalities (NEDSMB)
  NED with seizures, spasticity, and complete or partial agenesis of the corpus callosum (NEDSSCC)
  NED with impaired language, behavioral abnormalities, and dysmorphic facies (NEDLBF)
  Nabais Sa-de Vries syndrome (NSDVS)
  Neurodevelopmental, jaw, eye, and digital syndrome (NEDJED)
  Buratti-Harel syndrome (BURHAS)
  NED with dysmorphic facies and ischiopubic hypoplasia (NEDFIH)
  X-linked multiple congenital anomalies-neurodevelopmental syndrome (MCAND)
  NED with hypotonia and seizures (NEDHS)
  NED with microcephaly, hypotonia, and absent language (NEDMHAL)
  Stankiewicz-Isidor syndrome (STISS)
  Birk-Aharoni syndrome (BKAH)
  Cardiac, facial, and digital anomalies with developmental delay (CAFDADD)
  NED with behavioral, ear, and skeletal abnormalities (NEDBES)
  Tayoun-Maawali syndrome (TYMAS)
  NED with speech delay and behavioral abnormalities (NEDSBH)
  Yu-Kury neurodevelopmental syndrome (YKNS)
  Ebstein-Bezieau neurodevelopmental syndrome (EBNDS)
  Luo-Agrawal neurodevelopmental syndrome (LAGNS)

[Classification]
  Human diseases in ICD-11 classification > 20 Developmental anomalies > LD90  Conditions with disorders of intellectual development as a relevant clinical feature

[Cross-references]
  ICD-11: LD90.Y
  OMIM: 618076 617268 619239 618088 619639 620270 620250 620494 618828 618829 618914 619314 620210 301056 620790 620038 617516 620071 618164 621263 621184 621372 621565 621539 621552

[References]
  Ebstein F et al. Neurodevelopmental Disorders (NDD) Caused by Genomic Alterations of the Ubiquitin-Proteasome System (UPS): the Possible Contribution of Immune  Dysregulation to Disease Pathogenesis. Front Mol Neurosci 14:733012 (2021) doi:10.3389/fnmol.2021.733012
  Nahorski MS et al. Biallelic UFM1 and UFC1 mutations expand the essential role of ufmylation in brain development. Brain 141:1934-1945 (2018) PMID:29868776 [NEDSG]
  Berko ER et al. De novo missense variants in HECW2 are associated with neurodevelopmental delay and hypotonia. J Med Genet 54:84-86 (2017) PMID:27389779 [NDHSAL]
  Nakashima M et al. De novo variants in CUL3 are associated with global developmental delays with or without infantile spasms. J Hum Genet 65:727-734 (2020) PMID:32341456 [NEDAUS]
  Marcogliese PC et al. IRF2BPL Is Associated with Neurological Phenotypes. Am J Hum Genet 103:456 (2018) PMID:30193138 [NEDAMSS]
  Melo US et al. Biallelic UBE4A loss-of-function variants cause intellectual disability and global developmental delay. Genet Med 23:661-668 (2021) PMID:33420346 [NEDHMS]
  Faqeih EA et al. Biallelic variants in HECT E3 paralogs, HECTD4 and UBE3C, encoding ubiquitin ligases cause neurodevelopmental disorders that overlap with Angelman syndrome. Genet Med 25:100323 (2023) PMID:36401616 [NEDSMB, NEDSSCC]
  Jia X et al. De novo variants in genes regulating stress granule assembly associate with neurodevelopmental disorders. Sci Adv 8:eabo7112 (2022) PMID:35977029 [NEDLBF]
  Nabais Sa MJ et al. De Novo Variants in SPOP Cause Two Clinically Distinct Neurodevelopmental Disorders. Am J Hum Genet 106:405-411 (2020) PMID:32109420 [NSDVS1/2]
  Holt RJ et al. De Novo Missense Variants in FBXW11 Cause Diverse Developmental Phenotypes Including Brain, Eye, and Digit Anomalies. Am J Hum Genet 105:640-657 (2019) PMID:31402090 [NEDJED]
  Buratti J et al. De novo variants in SIAH1, encoding an E3 ubiquitin ligase, are associated with developmental delay, hypotonia and dysmorphic features. J Med Genet 58:205-212 (2021) PMID:32430360 [BURHAS]
  Muffels IJJ et al. Bi-allelic variants in NAE1 cause intellectual disability, ischiopubic hypoplasia, stress-mediated lymphopenia and neurodegeneration. Am J Hum Genet 110:146-160 (2023) PMID:36608681 [NEDFIH]
  Tripolszki K et al. An X-linked syndrome with severe neurodevelopmental delay, hydrocephalus, and early lethality caused by a missense variation in the OTUD5 gene. Clin Genet 99:303-308 (2021) PMID:33131077 [MCAND]
  Garret P et al. Report of the first patient with a homozygous OTUD7A variant responsible for epileptic encephalopathy and related proteasome dysfunction. Clin Genet 97:567-575 (2020) PMID:31997314 [NEDHS]
  Ansar M et al. Biallelic variants in PSMB1 encoding the proteasome subunit beta6 cause impairment of proteasome function, microcephaly, intellectual disability, developmental  delay and short stature. Hum Mol Genet 29:1132-1143 (2020) PMID:32129449 [NEDMHAL]
  Kury S et al. De Novo Disruption of the Proteasome Regulatory Subunit PSMD12 Causes a Syndromic Neurodevelopmental Disorder. Am J Hum Genet 100:352-363 (2017) PMID:28132691 [STISS]
  Aharoni S et al. PSMC1 variant causes a novel neurological syndrome. Clin Genet 102:324-332 (2022) PMID:35861243 [BKAH]
  Tokita MJ et al. De Novo Missense Variants in TRAF7 Cause Developmental Delay, Congenital Anomalies, and Dysmorphic Features. Am J Hum Genet 103:154-162 (2018) PMID:29961569 [CAFDADD]
  Lecoquierre F et al. A recurrent missense variant in the E3 ubiquitin ligase substrate recognition subunit FEM1B causes a rare syndromic neurodevelopmental disorder. Genet Med 26:101119 (2024) PMID:38465576 [NEDBES]
  Ramakrishna NB et al. FBXO22 deficiency defines a pleiotropic syndrome of growth restriction and multi-system anomalies associated with a unique epigenetic signature. Am J Hum Genet 112:1233-1246 (2025) PMID:40215970 [TYMAS]
  Sabeh P et al. Heterozygous UBR5 variants result in a neurodevelopmental syndrome with developmental delay, autism, and intellectual disability. Am J Hum Genet 112:75-86 (2025) PMID:39721588 [NEDSBH]
  Kury S et al. Investigating the neuronal role of the proteasomal ATPase subunit gene PSMC5 in neurodevelopmental proteasomopathies. Nat Commun 16:10545 (2025) PMID:41298377 [YKNS]
  Ebstein F et al. PSMC3 proteasome subunit variants are associated with neurodevelopmental delay and type I interferon production. Sci Transl Med 15:eabo3189 (2023) PMID:37256937 [EBNDS]
  Luo S et al. Recessive variants in WSB2 encoding a substrate receptor of E3 ubiquitin ligase underlie a neurodevelopmental syndrome. Eur J Hum Genet 34:37-44 (2026) PMID:40374945 [LAGNS]
